BAZ2-ICR
Type: synthetic organic

Targets:
1. bromodomain adjacent to zinc finger domain 2A [BAZ2A] (inhibitor, inhibition, selective; pKd 7.0; human; PMID 25719566)
2. bromodomain adjacent to zinc finger domain 2B [BAZ2B] (inhibitor, inhibition; pKd 6.8; human; PMID 25719566)